MNXR163880: ubiquinol:oxygen oxidoreductase (superoxide-forming)

Reaction: 2 superoxide + a ubiquinone = 2 O2 + Ubiquinol
Not balanced or not checked.
Compounds:
- superoxide (MNXM1107906; chebi:18421), O2, charge -1, SMILES [O][O-]
- a ubiquinone (MNXM731777; chebi:16389), C14H18O4, charge 0, SMILES COC1=C(OC)C(=O)C(CC=C(C)C)=C(C)C1=O
- O2 (MNXM735438; chebi:15379), O2, charge 0, SMILES O=O
- Ubiquinol (MNXM90307; keggC:C00390), C19H28O4, charge 0, SMILES COC1=C(OC)C(O)=C(C/C=C(\C)CCC=C(C)C)C(C)=C1O
EC numbers: 1.10.3.17 (superoxide oxidase)

The same reaction in each source database:
- KEGG R12508 (ubiquinol:oxygen oxidoreductase (superoxide-forming)): 2 Oxygen + Ubiquinol <=> 2 Superoxide + Ubiquinone + 2 H+
